Regulon: Bcep18194_A4479 regulon
Species: Burkholderia sp. 383
Database: RegPrecise 3
Regulator family: GntR/MocR
Regulator locus tag: Bcep18194_A4479
Regulog: Bcep18194_A4479 - Burkholderia
Regulator type: Transcription factor
Size: 2 genes in 2 operons
Method: comparative genomics reconstruction; positions are relative to the first gene's start codon

Regulated operons:
- COG-RimI. Site: GTCTGTGCCGGT-(13)-AATTGTGCAGGT at -65 (score 7.7). Genes: COG-RimI (Bcep18194_B2804): GCN5-related N-acetyltransferase.
- COG436 (PF00155). Site: AATTGTGTCGGT-(13)-AATTGTGGCTGT at -106 (score 9.2). Genes: COG436 (PF00155) (Bcep18194_A4480): Aspartate/tyrosine/aromatic aminotransferase.
